Organism: Desulfovibrio vulgaris Hildenborough
Source: RegPrecise 3
Regulator type: Transcription factor
Size: 266 genes in 81 operons
Method: comparative genomics reconstruction; positions are relative to the first gene's start codon

Regulated operons:
- DVU0410-DVU0409. Site: GTTGGCCCGGAATTTGCTT at -70 (score 5.1). Genes: DVU0410: hypothetical protein; DVU0409: hypothetical protein.
- DVU3387. Site: GCAGGTGCGGTTCTTGCTA at -92 (score 4.1). Genes: DVU3387: hypothetical protein.
- DVU2277-DVU2276. Site: GCAGGCATGACCCTTGCCG at -90 (score 4.2). Genes: DVU2277: hypothetical protein; DVU2276: membrane protein of unknown function DUF81.
- flgE. Site: TCTGGCACGGCTCGTGCTT at -59 (score 5.3). Genes: flgE (DVU0307): Flagellar hook protein FlgE.
- DVU0682. Site: GGTGGCCCGATTTTTGCTC at -200 (score 4.9). Genes: DVU0682: DNA-binding protein, putative.
- dtcP-dctM-DVU2824-DVU2825. Site: TTTGGCACGTTCCCTGCTC at -91 (score 5.1). Genes: dtcP (DVU2822): TRAP-type C4-dicarboxylate transport system, periplasmic component; dctM (DVU2823): TRAP dicarboxylate transporter, DctM subunit; DVU2824: Pyruvate formate-lyase (EC 2.3.1.54); DVU2825: Pyruvate formate-lyase activating enzyme (EC 1.97.1.4).
- DVU2280. Site: GCTGGTACGCTTGTTGCTG at -132 (score 4.8). Genes: DVU2280: cationic amino acid transporter.
- DVU0318. Site: TTGGGCATGGCGCTTGCTT at -115 (score 4.9). Genes: DVU0318: TPR repeat-containing protein.
- DVU3302-DVU3301-DVU3300-DVU3299-DVU3298. Site: CTTGGCACGGGGCTTGTTA at -56 (score 4.8). Genes: DVU3302: hypothetical protein; DVU3301: hypothetical protein; DVU3300: hypothetical protein; DVU3299: TSUP family transporter; DVU3298: universal stress protein.
- adh-hdrC-hdrB-hdrA-DVU2401-DVU2400-DVU2399. Site: TTTGGCCCCTTCCTTGCTT at -99 (score 5.1). Genes: adh (DVU2405): alcohol dehydrogenase, iron-containing( EC:1.1.1.1 ); hdrC (DVU2404): CoB--CoM heterodisulfide reductase subunit C (EC 1.8.98.1); hdrB (DVU2403): CoB--CoM heterodisulfide reductase subunit B (EC 1.8.98.1); hdrA (DVU2402): CoB--CoM heterodisulfide reductase subunit A (EC 1.8.98.1); DVU2401: Coenzyme F420-reducing hydrogenase, beta subunit; DVU2400: heterodisulfide reductase, iron-sulfur binding subunit, putative; DVU2399: Heterodisulfide reductase, cytochrome reductase subunit.
- DVU2957-DVU2958-DVU2959-ntrC-DVU2961-DVU2962-DVU2963-DVU2964-DVU2965-DVU2966-DVU2967. Site: GCTGGCACGGAACTTGTTA at -65 (score 4.7). Genes: DVU2957: hypothetical protein; DVU2958: protein of unknown function DUF81; DVU2959: hypothetical membrane protein; ntrC (DVU2960): putative sigma54 specific transcriptional regulator; DVU2961: hypothetical protein; DVU2962: integral membrane sensor signal transduction histidine kinase; DVU2963: response regulator receiver protein; DVU2964: hypothetical protein; DVU2965: hypothetical protein; DVU2966: Response regulator containing CheY-like receiver, AAA-type ATPase, and DNA-binding domains; DVU2967: response regulator receiver sensor signal transduction histidine kinase.
- pspA-pspB-pspC. Site: CCCGGCACGCTTCGTGCTG at -46 (score 4.7). Genes: pspA (DVU2988): Phage shock protein A; pspB (DVU2987): phage shock protein B; pspC (DVU2986): Phage shock protein C.
- DVU1854. Site: TTAGGCACGCATATTGCTT at 34 (score 5). Genes: DVU1854: hypothetical protein.
- fliL-fliN-DVU0045-fliP-fliQ. Site: GCTGGAACATTTTCTGCAA at -186 (score 4.3). Genes: fliL (DVU0047): Flagellar basal body-associated protein FliL; fliN (DVU0046): Flagellar motor switch protein FliN; DVU0045: Flagellar biosynthesis protein FliO; fliP (DVU0044): Flagellar biosynthesis protein FliP; fliQ (DVU0043): Flagellar biosynthesis protein FliQ.
- amiE. Site: TTTGGCACACTTGTCGCTA at -110 (score 4.6). Genes: amiE (DVU1164): Formamidase amiF (EC 3.5.1.49).
- zraS-zraR. Site: GTTGGTGCAGTCCTTGCTT at -247 (score 4.5). Genes: zraS (DVU3382): Sensor protein of sigma-54-dependent two-component system; zraR (DVU3381): Two component, sigma54 specific, transcriptional regulator, Fis family.
- DVU3143-DVU3144-b1670. Site: TCAGGCACAGTTCCTGCTC at -68 (score 4.5). Genes: DVU3143: 4Fe-4S ferredoxin iron-sulfur binding domain protein; DVU3144: cytochrome c family protein; b1670 (DVU3145): Cytochrome B561.
- nifV. Site: CTTGGCATCGGGTCTGCAA at 26 (score 4.3). Genes: nifV (DVUA0016): Pyruvate carboxyltransferase.
- hydH-atoC. Site: TTCGGCACAGTTCTTTCAT at -46 (score 4.4). Genes: hydH (DVU1418): PAS/PAC sensor signal transduction histidine kinase; atoC (DVU1419): two component, sigma54 specific, transcriptional regulator, Fis family.
- lldP. Site: CTTGGCCCGGTAATTGCTG at -211 (score 4.8). Genes: lldP (DVU2451): L-lactate permease.
- DVU3004-rfbE-spsF-DVU3007-DVU3008-DVU3009-lpsC-DVU3011. Site: GCTGGCCCGCTTATTGCTT at -77 (score 5.2). Genes: DVU3004: radical SAM domain protein; rfbE (DVU3005): aminotransferase, DegT/DnrJ/EryC1/StrS family; spsF (DVU3006): acylneuraminate cytidylyltransferase family protein; DVU3007: hypothetical protein; DVU3008: N-acetylneuraminate synthase (EC 2.5.1.56); DVU3009: radical SAM domain protein; lpsC (DVU3010): UDP-4-amino-4-deoxy-L-arabinose--oxoglutarate aminotransferase (EC 2.6.1.-); DVU3011: WbqC-like family protein.
- flhA-flhF-fleN-fliA-cheY-fliL-DVU3226-DVU3225. Site: GCTGGCACGGGCCTTGTAT at -199 (score 4.8). Genes: flhA (DVU3232): Flagellar biosynthesis pathway, component FlhA; flhF (DVU3231): Flagellar biosynthesis protein FlhF; fleN (DVU3230): Flagellar synthesis regulator FleN; fliA (DVU3229): RNA polymerase, sigma 28 subunit, FliA/WhiG; cheY (DVU3228): Chemotaxis regulator - transmits chemoreceptor signals to flagelllar motor components CheY; fliL (DVU3227): Flagellar biosynthesis protein FliL; DVU3226: hypothetical protein; DVU3225: hypothetical protein.
- DVUA0030. Site: TATGGAGTGCTACTTGCAA at -68 (score 4.3). Genes: DVUA0030: PEP-CTERM motif protein.
- DVU1152. Site: GGCGGTATGCAACTTGCAA at -258 (score 3.9). Genes: DVU1152: PEP-CTERM motif protein.
- DVU3003-DVU3002-DVU3001-DVU3000. Site: GTTGGCACGGATAGTGCTT at -220 (score 4.9). Genes: DVU3003: radical SAM domain protein; DVU3002: Methyltransferase type 12; DVU3001: conserved domain protein; DVU3000: hypothetical protein.
- DVU3342-DVU3343-DVU3344. Site: AATGGAGCATTAATTGCTA at -113 (score 3.8). Genes: DVU3342: hypothetical protein; DVU3343: hypothetical protein; DVU3344: hypothetical protein.
- fliK-flgD-flgE. Sites: TATGGCGCGGGAAATGCAA at -82 (score 3.9); ATTGGAACACTCCTTGTAT at -43 (score 4.5). Genes: fliK (DVU1445): Flagellar hook-length control protein FliK; flgD (DVU1444): Flagellar basal-body rod modification protein FlgD; flgE (DVU1443): Flagellar hook protein FlgE.
- DVUA0036-DVUA0037-b0983-DVUA0039-DVUA0040-exeA. Site: TGTGGCACGGTATTGGCTC at 29 (score 4.5). Genes: DVUA0036: PEP-CTERM system TPR-repeat lipoprotein; DVUA0037: Exopolysaccharide production protein Pss (pss); b0983 (DVUA0038): polysaccharide export protein, PEP-CTERM sytem-associated; DVUA0039: Lipopolysaccharide biosynthesis chain length determinant protein; DVUA0040: Protein-tyrosine kinase (EC 2.7.1.112); exeA (DVUA0041): Secretion ATPase, PEP-CTERM locus subfamily.
- por-lldP-glcD-glcF-pta-ackA-DVU3031-lldG-lldEF. Site: ATTGGCACATTTCTTGTTA at -153 (score 4.8). Genes: por (DVU3025): Pyruvate-flavodoxin oxidoreductase (EC 1.2.7.-); lldP (DVU3026): L-lactate permease; glcD (DVU3027): Glycolate dehydrogenase (EC 1.1.99.14), subunit GlcD; glcF (DVU3028): Glycolate dehydrogenase (EC 1.1.99.14), iron-sulfur subunit GlcF; pta (DVU3029): Phosphate acetyltransferase (EC 2.3.1.8); ackA (DVU3030): Acetate kinase (EC 2.7.2.1); DVU3031: BioD-like N-terminal domain of phosphotransacetylase; lldG (DVU3032): L-lactate dehydrogenase, hypothetical protein subunit LldG; lldEF (DVU3033): L-lactate dehydrogenase, Fe-S oxidoreductase subunit LldE / L-lactate dehydrogenase, Iron-sulfur cluster-binding subunit LldF.
- DVU1962-cheW-3-cheA-2. Site: TTTGGCCTGCCTCTTGCTT at -317 (score 5.4). Genes: DVU1962: Methyl-accepting chemotaxis protein McpC, putative; cheW-3 (DVU1961): chemotaxis protein CheW; cheA-2 (DVU1960): Signal transduction histidine kinase CheA (EC 2.7.3.-).
- glnN. Site: ATTGGCCCGCTCTTTGCTC at -100 (score 5.2). Genes: glnN (DVU1258): Glutamine synthetase type III, GlnN (EC 6.3.1.2).
- DVU0542-DVU0543-DVU0544-DVU0545. Site: CGTGGCATGCAGCTTGCTT at -71 (score 5.1). Genes: DVU0542: putative universal stress protein; DVU0543: membrane protein, putative; DVU0544: hypothetical protein; DVU0545: UspA domain protein.
- zraP. Site: TGTGGCACGCTATCTGCTT at -60 (score 5.1). Genes: zraP (DVU0036): Zinc resistance-associated protein.
- lpxC. Sites: GACGGCAAGCCGCCTGCTG at -196 (score 4); TCTGGCACATCTTTTGCTT at -40 (score 5.3). Genes: lpxC (DVU2917): UDP-3-O-[3-hydroxymyristoyl] N-acetylglucosamine deacetylase (EC 3.5.1.-).
- DORF39640-DVU2116-DVU2117-DVU2118-cpaC-DVU2120-DVU2121-cpaF-DVU2123-DVU2124-DVU2125-DVU2126-DVU2127-DVU2128-cckA. Site: TTTGGCATGAGGGTTGCTC at -78 (score 4.7). Genes: DORF39640: Flp pilus assembly protein, pilin Flp; DVU2116: Flp pilus assembly protein, pilin Flp; DVU2117: Type IV prepilin peptidase TadV/CpaA; DVU2118: Flp pilus assembly protein RcpC/CpaB; cpaC (DVU2119): Type II/IV secretion system secretin RcpA/CpaC, associated with Flp pilus assembly; DVU2120: hypothetical protein; DVU2121: Type II/IV secretion system ATPase TadZ/CpaE, associated with Flp pilus assembly; cpaF (DVU2122): Type II/IV secretion system ATP hydrolase TadA/VirB11/CpaF, TadA subfamily; DVU2123: Flp pilus assembly protein TadB; DVU2124: Type II/IV secretion system protein TadC, associated with Flp pilus assembly; DVU2125: Flp pilus assembly protein TadD, contains TPR repeat; DVU2126: hypothetical protein; DVU2127: Von Willebrand factor type A domain protein, associated with Flp pilus assembly; DVU2128: Similar to TadZ/CpaE, associated with Flp pilus assembly; cckA (DVU2129): sensory box histidine kinase/response regulator.
- DVUA0089. Site: TATGGAATGCAATTTGCTT at -51 (score 4.9). Genes: DVUA0089: hypothetical protein.
- zraP. Site: TTTGGCACGCTCCATGCTC at -82 (score 5.2). Genes: zraP (DVU3384): Zinc resistance-associated protein.
- DVUA203-DVUA0109-DVUA0110-DVUA0111-DVUA201 (DVUA0111.1)-DVUA0112-DVUA0113-DVUA0114-DVUA0115-DVUA0116-DORF2111-escJ-DVUA200-sctL-sctN-DVUA0119.1-DVUA0120-DVUA0121-yscR-DVUA0123-rsbW-slt. Site: CATGGCATACTTGCTGCTA at -62 (score 4.6). Genes: DVUA203: hypothetical protein; DVUA0109: Type III secretion chaperone protein for YopD (SycD); DVUA0110: Type III secretion host injection protein (YopB); DVUA0111: Type III secretion host injection and negative regulator protein (YopD); DVUA201 (DVUA0111.1) (DVUA201): Tir chaperone family protein; DVUA0112: Type III secretion outermembrane pore forming protein (YscC,MxiD,HrcC, InvG); DVUA0113: Type III secretion inner membrane protein (YscD,homologous to flagellar export components); DVUA0114: hypothetical protein; DVUA0115: Type III secretion system protein, YscF family; DVUA0116: hypothetical protein; DORF2111; escJ (DVUA0117): Type III secretion bridge between inner and outermembrane lipoprotein (YscJ,HrcJ,EscJ, PscJ); DVUA200; sctL (DVUA0118): type III secretion protein, YopL family putative type III secretion protein; sctN (DVUA0119): Type III secretion cytoplasmic ATP synthase (EC 3.6.3.14, YscN,SpaL,MxiB,HrcN,EscN); DVUA0119.1; DVUA0120: HpaP protein; Type III secretion protein (YscP); DVUA0121: Type III secretion inner membrane protein (YscQ,homologous to flagellar export components); yscR (DVUA0122): Type III secretion inner membrane protein (YscR,SpaR,HrcR,EscR,homologous to flagellar export components); DVUA0123: anti-anti-sigma factor; rsbW (DVUA0124): putative anti-sigma regulatory factor, serine/threonine protein kinase; slt (DVUA0125): transglycosylase, SLT family.
- DVU2652. Site: AATGGCACAGTGTATGCTC at -100 (score 4.5). Genes: DVU2652: hypothetical protein.
- nifA-2. Site: CGAGGCACGGCTATTGCTT at -29 (score 4.7). Genes: nifA-2 (DVUA0143): transcriptional regulator, NifA subfamily, Fis Family.
- amt-glnB-1-glnD. Site: GTTGGCACGCGACTTGCCT at -81 (score 5). Genes: amt (DVU1231): Ammonium transporter; glnB-1 (DVU1232): Nitrogen regulatory protein P-II; glnD (DVU1233): Probable [Protein-PII] uridylyltransferase.
- DVU0617-DVU0616. Site: TCTGGCCCGTTTCCTGCTC at -60 (score 4.8). Genes: DVU0617: hypothetical protein; DVU0616: hypothetical protein.
- DVU0123-DVU0122-DVU0121. Site: CATGGCACTCCATTTGCTC at -54 (score 4.7). Genes: DVU0123: membrane protein, putative; DVU0122: hypothetical protein; DVU0121: conserved hypothetical protein.
- DVU0320. Sites: AATGGCCCGCGTCTTGCCC at -296 (score 4.7); GCTTGCACGCTTCTTGCTT at -55 (score 5.1). Genes: DVU0320: hypothetical protein.
- DVU0750. Site: AATGGCACTGCTCTTGCTG at -201 (score 4.9). Genes: DVU0750: methyl-accepting chemotaxis protein.
- DVU2232. Site: AATGGAGCGTTTCTTGCTT at -51 (score 4.6). Genes: DVU2232: Conserved hypothetical protein.
- kdpF-kdpA-kdpB-kdpC-kdpD-DVU3335-DVU3334. Site: AGTGGCACGTCAAATGCTC at -61 (score 4.2). Genes: kdpF (DVU3339.1): K+-transporting ATPase, F subunit; kdpA (DVU3339): Potassium-transporting ATPase A chain (EC 3.6.3.12) (TC 3.A.3.7.1); kdpB (DVU3338): Potassium-transporting ATPase B chain (EC 3.6.3.12) (TC 3.A.3.7.1); kdpC (DVU3337): Potassium-transporting ATPase C chain (EC 3.6.3.12) (TC 3.A.3.7.1); kdpD (DVU3336): Osmosensitive K+ channel histidine kinase KdpD (EC 2.7.3.-); DVU3335: PAS/PAC sensor signal transduction histidine kinase; DVU3334: two component, sigma54 specific, transcriptional regulator, Fis family.
- DVU1805. Site: AATGGCCCGCATATTGCTT at -69 (score 5). Genes: DVU1805: GGDEF domain protein.
- DVU0805-DVU0806. Site: GATGGTATGATATTTGATA at -59 (score 3.9). Genes: DVU0805: hypothetical protein; DVU0806: response regulator receiver protein.
- mltC-DVU1537. Site: ACTGGCCCGGATGTTGCTT at -90 (score 5). Genes: mltC (DVU1536): Membrane-bound lytic murein transglycosylase C precursor (EC 3.2.1.-); DVU1537: outer membrane chaperone Skp (OmpH).
- DVUA0032-DVUA0031. Site: GTTGGAACAGTCATTGCTT at -76 (score 4.9). Genes: DVUA0032: hypothetical protein; DVUA0031: hypothetical protein.
- DVU0150-DVU0149-DVU0148-DVU0147-DVU0146. Site: TTTGGCACGGCCATTGCTC at -180 (score 5.3). Genes: DVU0150: hypothetical membrane protein; DVU0149: hypothetical membrane protein; DVU0148: lipoprotein, putative; DVU0147: lipoprotein, putative; DVU0146: hypothetical protein.
- DVU1276-DVU1275-DVU1274-DVU1273-gspE-DVU1271-DVU4015-pilT-1-DORF10279-DVU1268-DVU1267-DVU1266. Site: GGCGGCATCCACCTTGCCC at -70 (score 4.1). Genes: DVU1276: Tfp pilus assembly protein ATPase PilM-like protein; DVU1275: hypothetical protein; DVU1274: hypothetical protein; DVU1273: Type IV pilus biogenesis protein PilQ; gspE (DVU1272): Type IV fimbrial assembly, ATPase PilB; DVU1271: Type IV fimbrial assembly protein PilC; DVU4015: Type IV pilin PilA; pilT-1 (DVU1270): Twitching motility protein PilT; DORF10279: hypothetical protein; DVU1268: Type IV pilin PilA; DVU1267: hypothetical protein; DVU1266: hypothetical protein.
- nrfH-nrfA. Site: TTCGGCACGCCTTTTGTAA at -196 (score 4.7). Genes: nrfH (DVU0624): Cytochrome c nitrite reductase, small subunit NrfH; nrfA (DVU0625): Cytochrome c nitrite reductase, catalytic subunit NrfA.
- DVU2820. Site: CTGGGCATGGTTCTTGCCT at -58 (score 4.8). Genes: DVU2820: amidohydrolase family protein.
- DVU1880. Site: ATTGGCATGATTCATGCTT at -68 (score 5). Genes: DVU1880: hypothetical protein.
- fliJ-flbB-truA. Site: AACGGCCCGTTCCTTGCTA at -72 (score 4.6). Genes: fliJ (DVU0913): Flagellar biosynthesis chaperone FliJ; flbB (DVU0912): Flagellar protein FlbB; truA (DVU0911): tRNA pseudouridine synthase A (EC 4.2.1.70).
- nifH-glnB-3-glnB-2-nifD-nifK-DVUA0010-nifE-nifN-nifB. Site: CATGGCACATCCCTTGCCC at -326 (score 4.7). Genes: nifH (DVUA0015): Nitrogenase (molybdenum-iron) reductase and maturation protein NifH; glnB-3 (DVUA0014): Nitrogen regulatory protein P-II; glnB-2 (DVUA0013): Nitrogen regulatory protein P-II; nifD (DVUA0012): Nitrogenase (molybdenum-iron) alpha chain (EC 1.18.6.1); nifK (DVUA0011): Nitrogenase (molybdenum-iron) beta chain (EC 1.18.6.1); DVUA0010: Ferredoxin, 2Fe-2S; nifE (DVUA0009): Nitrogenase FeMo-cofactor scaffold and assembly protein NifE; nifN (DVUA0008): Nitrogenase FeMo-cofactor scaffold and assembly protein NifN; nifB (DVUA0007): Nitrogenase FeMo-cofactor synthesis FeS core scaffold and assembly protein NifB.
- DVU2272-pflA-DVU2270-DVU2269. Site: CGTGGCATGGCTTGTGCAG at -232 (score 4.5). Genes: DVU2272: Pyruvate formate-lyase (EC 2.3.1.54); pflA (DVU2271): Pyruvate formate-lyase activating enzyme (EC 1.97.1.4); DVU2270: hypothetical protein; DVU2269: hypothetical protein.
- ald. Site: GTTGGCAAGGCCTTTGCTA at -124 (score 5). Genes: ald (DVU0571): Alanine dehydrogenase (EC 1.4.1.1).
- DVU0132-DVU0133. Site: TATGGCACACCCGTTGCTT at -232 (score 5.2). Genes: DVU0132: hypothetical membrane protein; DVU0133: hypothetical membrane protein.
- cckA-cheYI. Site: AATGGTACGCTGTTTGCTC at -79 (score 4.8). Genes: cckA (DVU0139): integral membrane sensor signal transduction histidine kinase; cheYI (DVU0140): response regulator receiver protein.
- DVU0943-DVU0944-DVU0945-DVU0946. Site: TCTGGCACGCTTCTTGTTC at -73 (score 5.2). Genes: DVU0943: membrane protein, putative; DVU0944: hypothetical protein; DVU0945: PAS/PAC sensor signal transduction histidine kinase; DVU0946: Two component, sigma54 specific, transcriptional regulator, Fis family.
- DVU2133-DVU2132. Site: CATTGCACGCTTCTTGCTC at -73 (score 4.9). Genes: DVU2133: membrane protein, putative; DVU2132: hypothetical protein.
- DVU2105-DVU2104-DVU2103. Site: CGTGGAACGGAACGTGCTT at -60 (score 4.4). Genes: DVU2105: Major ampullate spidroin; DVU2104: 4Fe-4S ferredoxin iron-sulfur binding domain protein; DVU2103: Iron-sulfur cluster binding protein.
- DVU3020. Site: CATGGCATGTGCCTTGCTT at -56 (score 5.1). Genes: DVU3020: hypothetical protein.
- DVU2357. Site: CTTGGCACACCCCTTGCTT at -430 (score 5.5). Genes: DVU2357: metal dependent phosphohydrolase.
- DVUA0106-sycN-DORF831-DVUA0104.1-sctV. Site: TCTGGCCCGCTTTTCGCAA at -257 (score 4.5). Genes: DVUA0106: Type III secretion outermembrane contact sensing protein (YopN,Yop4b,LcrE) / Type III secretion outermembrane negative regulator of secretion (TyeA); sycN (DVUA0105): Type III secretion chaperone SycN; DORF831: hypothetical protein; DVUA0104.1: Chaperone protein YscY (Yop proteins translocation protein Y); sctV (DVUA0104): Type III secretion inner membrane channel protein (LcrD,HrcV,EscV,SsaV).
- DVU2392. Site: CAAGGCGTGTTCCTTGCCA at -74 (score 3.9). Genes: DVU2392: Type III secretion chaperone, CesT family.
- DVU4010. Site: AGTGGCACGCCTTTCGCTA at -106 (score 4.6). Genes: DVU4010.
- fliR-flhB. Site: CGTGGCCCGTATTTTGCTC at -29 (score 4.8). Genes: fliR (DVU3234): Flagellar biosynthesis protein FliR; flhB (DVU3233): Flagellar biosynthesis protein FlhB.
- flgF-flgG-flgA-flgH-flgI-flgJ-DVU0518-flgK-flgL-csrA-fliW. Site: CGTGGTCTGCATATTGCAA at -68 (score 4.1). Genes: flgF (DVU0512): Flagellar basal-body rod protein FlgF; flgG (DVU0513): Flagellar basal-body rod protein FlgG; flgA (DVU0514): Flagellar basal-body P-ring formation protein FlgA; flgH (DVU0515): Flagellar L-ring protein FlgH; flgI (DVU0516): Flagellar P-ring protein FlgI; flgJ (DVU0517): Flagellar protein FlgJ [peptidoglycan hydrolase] (EC 3.2.1.-); DVU0518: FlgN family protein; flgK (DVU0519): flagellar hook-associated protein FlgK; flgL (DVU0520): Flagellar hook-associated protein FlgL; csrA (DVU0521): carbon storage regulator, CsrA; fliW (DVU0522): Flagellar assembly factor FliW.
- fliM. Site: ACTGGCCCCTATCTTGCAA at -128 (score 4.5). Genes: fliM (DVU0910): Flagellar motor switch protein FliM.
- flaB1. Site: ATTGGCATCGTGTTTGCTG at -54 (score 4.9). Genes: flaB1 (DVU1441): Flagellin (flaB1).
- DVU2896-DVU2897. Site: CATTGCACGGTTCTTGCTT at -13 (score 5). Genes: DVU2896: TPR domain protein; DVU2897: Candidate gene for the hypothesized phosphomevalonate decarboxylase; COG1355, Predicted dioxygenase.
- DVU2107-DVU2108-mrp. Site: CACGGCATCATTCCTGCTT at -51 (score 4.4). Genes: DVU2107: hypothetical protein; DVU2108: Dinitrogenase iron-molybdenum cofactor biosynthesis protein; mrp (DVU2109): Cytosolic Fe-S cluster assembling factor NBP35.
- flgB-flgC-fliE-fliF-fliG-fliH-fliI. Site: CGTGGAACCCTTTTTGCTT at -91 (score 4.9). Genes: flgB (DVU0316): Flagellar basal-body rod protein FlgB; flgC (DVU0315): Flagellar basal-body rod protein FlgC; fliE (DVU0314): Flagellar hook-basal body complex protein FliE; fliF (DVU0313): Flagellar M-ring protein FliF; fliG (DVU0312): Flagellar motor switch protein FliG; fliH (DVU0311): Flagellar assembly protein FliH; fliI (DVU0310): flagellar protein export ATPase FliI.
- DVU1032. Site: GGTGGCGTGCTTCTTGCTC at -52 (score 4.8). Genes: DVU1032: hypothetical protein.
- DVU0858. Site: TCCGGCATCGTTCTTGCTT at -79 (score 5). Genes: DVU0858: lipoprotein, putative.
- fliD-fliS. Site: CGTGGCATCTGGATTGCAT at -71 (score 4.2). Genes: fliD (DVU0863): Flagellar hook-associated protein FliD; fliS (DVU0862): Flagellin-specific chaperone FliS.
- DVU2090. Site: CAAGGTACACACCTTGCTT at -96 (score 4.3). Genes: DVU2090: EF hand domain protein.

Regulon: RpoN regulon
Biological process: Zinc homeostasis; Nitrogen metabolism; Motility; Metabolite transport; Intercellular adhesion; Cell wall metabolism
Regulator family: Sigma54
Regulator locus tag: DVU1628
Regulog: RpoN - Desulfovibrionales
